Left side:
- mevastatin: CHEBI:34848; formula C23H34O5, charge 0; SMILES CC[C@H](C)C(=O)O[C@H]1CCC=C2C=C[C@H](C)[C@H](CC[C@@H]3C[C@@H](O)CC(=O)O3)[C@H]21
- H2O [water]: CHEBI:15377; formula H2O, charge 0; SMILES O
Right side:
- compactin diol lactone: CHEBI:34652; formula C18H26O4, charge 0; SMILES C[C@H]1C=CC2=CCC[C@H](O)[C@@H]2[C@H]1CC[C@@H]1C[C@@H](O)CC(=O)O1
- (S)-2-methylbutanoate: CHEBI:145932; formula C5H9O2, charge -1; SMILES CC[C@H](C)C(=O)[O-]
- H(+) [hydron]: CHEBI:15378; formula H, charge 1; SMILES [H+]
Reaction SMILES (left to right): [H][C@@]12C(=CCC[C@@H]1OC(=O)[C@@H](C)CC)/C=C\[C@H](C)[C@@H]2CC[C@@H]1C[C@@H](O)CC(=O)O1.[H]O[H]>>[H][C@@]12C(=CCC[C@@H]1O)C=C[C@H](C)[C@@H]2CC[C@@H]1C[C@@H](O)CC(=O)O1.CC[C@H](C)C(=O)[O-].[H+]
Status: approved, chemically balanced.

Enzymes curated in Swiss-Prot (1 proteins, 1 organisms):
- Penicillium rubens (strain ATCC 28089 / DSM 1075 / NRRL 1951 / Wisconsin 54-1255) (Penicillium chrysogenum): PcEST, Lovastatin esterase (B6H6L7; physiological direction left-to-right; experimental; PMID:28619444)

Literature: PMID:28619444

These participants make up RHEA:62744: mevastatin + H2O = compactin diol lactone + (S)-2-methylbutanoate + H(+)
